MNXR133727: hexokinase

Reaction: GDP (MNXM1103285) + D-glucose 6-phosphate (MNXM1364111) + H(+) (MNXM1) = GTP (MNXM1103553) + D-glucose (MNXM1364061)
Mass and charge balanced.
Compounds:
- GDP (MNXM1103285; chebi:58189), C10H12N5O11P2, charge -3, SMILES NC1=NC2=C(N=CN2[C@@H]2O[C@H](COP(=O)([O-])OP(=O)([O-])[O-])[C@@H](O)[C@H]2O)C(=O)N1
- D-glucose 6-phosphate (MNXM1364111; chebi:61548), C6H11O9P, charge -2, SMILES O=P([O-])([O-])OC[C@H]1OC(O)[C@H](O)[C@@H](O)[C@@H]1O
- H(+) (MNXM1; mnx:PROTON), H, charge 1, SMILES [H+]
- GTP (MNXM1103553; chebi:37565), C10H12N5O14P3, charge -4, SMILES NC1=NC2=C(N=CN2[C@@H]2O[C@H](COP(=O)([O-])OP(=O)([O-])OP(=O)([O-])[O-])[C@@H](O)[C@H]2O)C(=O)N1
- D-glucose (MNXM1364061; chebi:4167), C6H12O6, charge 0, SMILES OC[C@H]1OC(O)[C@H](O)[C@@H](O)[C@@H]1O
EC numbers: 2.7.1.1 (hexokinase); 2.7.1.2 (glucokinase)

The same reaction in each source database:
- SABIO-RK 8153: GTP + D-Glucose = GDP + D-Glucose 6-phosphate
